Target: LAPTM4B
Organism: Homo sapiens
Identifier: Q86VI4
Protein name: Lysosomal-associated transmembrane protein 4B

Regulation collected from pathway and interaction resources:
1. CREB1 (Cyclic AMP-responsive element-binding protein 1) induces transcription of LAPTM4B [ExTRI, HOCOMOCO, JASPAR, NTNU.Curated, Pavlidis2021, TRRUST, DoRothEA confidence C; PMID 23469012]
2. STAT1 (Signal transducer and activator of transcription 1-alpha/beta) regulates transcription of LAPTM4B [ARACNe-GTEx, JASPAR, PAZAR, DoRothEA confidence B; PMID 17558387]

Intercellular roles and location: intracellular, plasma membrane, transmembrane